Target: IFNA5
Organism: Homo sapiens
Identifier: P01569
Protein name: Interferon alpha-5

Regulation collected from pathway and interaction resources:
- Signalling regulators without a cited paper, each activates IFNA5: IRF7 [Wang]
- IRF3 (Interferon regulatory factor 3) induces transcription of IFNA5 [CytReg, ExTRI; PMID 12242290, 18851954, 19349300, 20638368]
- IRF7 (Interferon regulatory factor 7) induces transcription of IFNA5 [CytReg, ExTRI, NTNU.Curated; PMID 12242290, 19349300]
- IRF5 (Interferon regulatory factor 5) induces transcription of IFNA5 [CytReg; PMID 12138184]
- IRF8 (Interferon regulatory factor 8) induces transcription of IFNA5 [CytReg; PMID 17702615]
- PITX1 (Pituitary homeobox 1) represses transcription of IFNA5 [CytReg, ExTRI; PMID 12242290]

Intercellular roles and location: extracellular, ligand, secreted